NR1D1 (nuclear receptor subfamily 1, group D, member 1)
Signalling relations curated in SPIKE. Organism: Homo sapiens.

Upstream: PER2 activates (+) the regulation of BMAL1 by NR1D1 by transcription regulation, acting on NR1D1 [Schmutz 2010, PMID 20159955]
Downstream: NR1D1 inhibits (-) BMAL1 by transcription regulation [Asher 2008, PMID 18662546] [Schmutz 2010, PMID 20159955]
Interacts with: PER2 (IP) [PMID 20159955]; NCOR1 (IP) [PMID 16713569]